Clostebol acetate (BAN)
KEGG drug D07732
Also called: Clostebol 17 beta-acetate; Trofodermin (TN)

## Properties
* Formula: C21H29ClO3
* Exact mass: 364.1805
* Mol weight: 364.90

## Efficacy
* Anabolic

## Class
* Hormonal agent
* DG01590  Androgen receptor agonist
* DG01605  Anabolic steroid

## Classification
* Drug groups > Hormonal agent > DG01590  Androgen receptor agonist > DG01605  Anabolic steroid > DG01632  Clostebol

## Comment
* Androstene derivative
* Same as: C18374
* Chemical structure group: DG01632

## Cross-references
* CAS: 855-19-6
* PubChem: 51092028
* ChEBI: 81712
* LigandBox: D07732
* J-GLOBAL: J14.025B
